Regulator: IRF9 (interferon regulatory factor 9)
Species: Homo sapiens
Database: CollecTRI2
Regulator class: DNA-binding transcription factor
Content: signed links from curated resources and from text mining of abstracts (ExTRI2); counts in brackets are statements of an increase or a decrease

Activated targets (42):
- PML (PML nuclear body scaffold): ExTRI2, TRRUST, DoRothEA_A (3 up, 0 down); PMID 8681971
- IL12A (interleukin 12A): CytReg; PMID 19164128
- IL1A (interleukin 1 alpha): ExTRI2 (3 up, 0 down); PMID 8550086, 2809197
- IFIT2 (interferon induced protein with tetratricopeptide repeats 2): ExTRI2 (3 up, 0 down); PMID 24014876, 11355893, 34418997, 14600148
- RELA (RELA proto-oncogene, NF-kB subunit): ExTRI2; PMID 34249133
- HIF1A (hypoxia inducible factor 1 subunit alpha): ExTRI2 (2 up, 0 down); PMID 33634940, 18606657
- OAS2 (2'-5'-oligoadenylate synthetase 2): ExTRI2; PMID 18606657
- CXCL10 (C-X-C motif chemokine ligand 10): ExTRI2, NTNU Curated (7 up, 0 down); PMID 9794404, 36499241, 11355893, 18606657, 35409339
- PARP9 (poly(ADP-ribose) polymerase family member 9): ExTRI2; PMID 32395698
- CCL5 (C-C motif chemokine ligand 5): ExTRI2 (2 up, 0 down); PMID 11821046, 28472186
- CDKN1B (cyclin dependent kinase inhibitor 1B): ExTRI2, TRRUST (2 up, 0 down); PMID 15362048
- CCL19 (C-C motif chemokine ligand 19): ExTRI2, CytReg; PMID 17182562
- EIF2AK2 (eukaryotic translation initiation factor 2 alpha kinase 2): ExTRI2 (3 up, 0 down); PMID 12217603, 18220274
- BCL2L12 (BCL2 like 12): ExTRI2; PMID 17431130
- IFNA1 (interferon alpha 1): ExTRI2 (2 up, 1 down); PMID 30527622, 9877175, 11522652
- NCAM1 (neural cell adhesion molecule 1): ExTRI2, TRRUST (2 up, 0 down); PMID 17431130
- IRF7 (interferon regulatory factor 7): ExTRI2, TFactS, DoRothEA_A (6 up, 0 down); PMID 12768031, 28878077, 28219373, 11877397, 20562259, 15664995, 30574148, 9877175
- SP100 (SP100 nuclear body protein): ExTRI2, TRRUST (2 up, 0 down); PMID 8681971
- GALNS (galactosamine (N-acetyl)-6-sulfatase): ExTRI2; PMID 25379383
- IL1B (interleukin 1 beta): ExTRI2; PMID 8550086
- CXCL11 (C-X-C motif chemokine ligand 11): ExTRI2 (3 up, 0 down); PMID 28472186, 11591697, 9890942, 8798467
- IFNAR2 (interferon alpha and beta receptor subunit 2): ExTRI2; PMID 18456457
- MIR342 (microRNA 342): ExTRI2; PMID 19151778
- ADAR (adenosine deaminase RNA specific): ExTRI2; PMID 26335850
- PRPF40A (pre-mRNA processing factor 40A): ExTRI2 (2 up, 0 down); PMID 9794404
- RSAD2 (radical S-adenosyl methionine domain containing 2): ExTRI2; PMID 16849320, 18606657
- CLEC2D (C-type lectin domain family 2 member D): ExTRI2 (2 up, 0 down); PMID 28288457
- SAMHD1 (SAM and HD domain containing deoxynucleoside triphosphate triphosphohydrolase 1): ExTRI2 (2 up, 0 down); PMID 26397446
- IFNB1 (interferon beta 1): ExTRI2 (2 up, 0 down); PMID 7843405, 11750216
- TLR7 (toll like receptor 7): ExTRI2 (2 up, 0 down); PMID 18340381
- NOS2 (nitric oxide synthase 2): ExTRI2 (2 up, 0 down); PMID 32032681
- CD38 (CD38 molecule): ExTRI2; PMID 33953842
- CDKN1A (cyclin dependent kinase inhibitor 1A): ExTRI2, TRRUST (2 up, 0 down); PMID 15362048
- IL6 (interleukin 6): ExTRI2 (5 up, 0 down); PMID 29581268, 8550086, 35205671
- IFIT3 (interferon induced protein with tetratricopeptide repeats 3): ExTRI2, TRRUST, TFactS, GEREDB, DoRothEA_A (13 up, 0 down); PMID 19351818, 20403236, 20137113, 21056555, 34418997
- IRF3 (interferon regulatory factor 3): ExTRI2; PMID 9877175
- ISG15 (ISG15 ubiquitin like modifier): ExTRI2 (2 up, 0 down); PMID 11355893, 26216956
- HADHA (hydroxyacyl-CoA dehydrogenase trifunctional multienzyme complex subunit alpha): ExTRI2; PMID 2507314
- TNF (tumor necrosis factor): ExTRI2 (3 up, 0 down); PMID 8550086, 2809197
- TNFSF10 (TNF superfamily member 10): ExTRI2, GEREDB (3 up, 0 down); PMID 19752753, 17892398
- STAT1 (signal transducer and activator of transcription 1): ExTRI2, NTNU Curated (2 up, 0 down); PMID 23598529, 25564224, 11316742, 15668228, 19665745
- ACOD1 (aconitate decarboxylase 1): ExTRI2; PMID 28356443

Repressed targets (15):
- CCND2 (cyclin D2): ExTRI2, TRRUST (0 up, 2 down); PMID 15362048
- CD274 (CD274 molecule): ExTRI2 (3 up, 1 down); PMID 30446226, 35388001
- COL8A1 (collagen type VIII alpha 1 chain): ExTRI2; PMID 36375776
- CXCL8 (C-X-C motif chemokine ligand 8): ExTRI2, TFactS, NTNU Curated (0 up, 3 down); PMID 18370868
- DPPA4 (developmental pluripotency associated 4): ExTRI2; PMID 29327467
- IL27 (interleukin 27): ExTRI2, TRRUST, CytReg, DoRothEA_A (4 up, 2 down); PMID 20083668
- IRF1 (interferon regulatory factor 1): ExTRI2 (0 up, 2 down); PMID 11804954
- MDM2 (MDM2 proto-oncogene): ExTRI2; PMID 33634940
- MMP9 (matrix metallopeptidase 9): ExTRI2 (0 up, 2 down); PMID 18028425
- MYOCD (myocardin): ExTRI2 (0 up, 2 down); PMID 24144649
- S100A4 (S100 calcium binding protein A4): ExTRI2; PMID 12799648
- SIRT1 (sirtuin 1): ExTRI2 (0 up, 20 down); PMID 32577948, 25152205, 32462510, 25319116, 29501566, 25186738, 25150882, 32772027 and 1 more
- STAT2 (signal transducer and activator of transcription 2): ExTRI2; PMID 11316742, 20089923
- STAT3 (signal transducer and activator of transcription 3): ExTRI2; PMID 37804406
- TP53 (tumor protein p53): ExTRI2 (2 up, 9 down); PMID 32577948, 33634940, 21930127, 21098709, 25152205

Targets with no sign in the literature, given a positive sign by the database's default rules (9):
- CCKBR (cholecystokinin B receptor): ExTRI2; PMID 37078934
- GBP2 (guanylate binding protein 2): ExTRI2; PMID 34418997
- MX1 (MX dynamin like GTPase 1): ExTRI2; PMID 9428735
- OAS1 (2'-5'-oligoadenylate synthetase 1): ExTRI2; PMID 34495694
- PIM1 (Pim-1 proto-oncogene, serine/threonine kinase): ExTRI2; PMID 7540064
- PLCG1 (phospholipase C gamma 1): ExTRI2; PMID 9325014
- PNPT1 (polyribonucleotide nucleotidyltransferase 1): ExTRI2; PMID 14563561
- VAPA (VAMP associated protein A): ExTRI2; PMID 14557663
- VCAN (versican): ExTRI2; PMID 33430083
